Mini-Review: GSDME-Mediated Pyroptosis in Diabetic Nephropathy
Mini-Review: GSDME-Mediated Pyroptosis in Diabetic Nephropathy. Wen Li, et al. Front Pharmacol. 2021;12:780790. PMC8637879, F2

Potential mechanism of pyroptosis in the pathogenesis of DN. Hyperglycemia-induced production of ROS plays a key role in the initiation and progression of DN. Left: One ROS signaling pathway leads to dissociation of TXNIP from Trx and subsequent activation of NLRP3 and the Casp1/GSDMD canonical pyroptosis pathway. Right: Another ROS signaling pathway leads to activation of Casp3 via Casp8 or via mitochondrial dysfunction; in both cases, there is induction of Casp3/GSDME-mediated pyroptosi, leading to inflammation and fibrosis. Abbreviation: DN, diabetic nephropathy; ROS, reactive oxygen species; TXNIP, thioredoxin interacting protein; Trx, thioredoxin; NLRP3, NOD-like receptor family pyrin domain containing three; Casp1, caspase-1; Casp3, caspase-3; GSDME, gasdermin E.

Automatic matches of the figure's words to Homo sapiens gene names (unchecked): NLRP3, TXNIP, GSDMD, GSDME
